# BTNL3
Organism: Homo sapiens
Identifier: Q6UXE8
Protein name: Butyrophilin-like protein 3

Regulation collected from pathway and interaction resources:
1. E2F4 (Transcription factor E2F4) regulates transcription of BTNL3 [HTRIdb; PMID 17531812]

Intercellular roles and location: cell surface, cell surface ligand, extracellular, plasma membrane transmembrane, receptor, transmembrane, transmembrane predicted